Caption: ERK1/2 MAPK signalling in response to different oncogenic stimuli. a In cells with mutation or amplification of upstream components [e.g., RTKs (1)] and expressing wild-type Raf proteins, negative feedback mechanisms are highly active (2,3) and significantly reduce the activity of several upstream pathway components. This leads to relatively low (but still elevated) steady-state levels of MEK1/2 and ERK1/2 activity. When either Raf or MEK1/2 are inhibited, this negative feedback is reduced. As a result, signal flux is increased, restoring MEK1/2 and ERK1/2 activity and requiring significantly higher inhibitor doses (intrinsic resistance). Loss of negative feedback (2) due to pathway inhibition also results in increased Ras-GTP levels, which promotes the dimerisation of wild-type Raf proteins and results in the paradoxical promotion, rather than inhibition, of ERK1/2 signalling. Finally, the observed transcriptional output (4) of tumour cells with mutated RTKs or Ras is only partially driven by ERK1/2 activity because of the relatively small increase in the overall signalling flux due to extensive negative feedback. Inhibition of Raf or MEK1/2, therefore, does not sufficiently reduce the expression of those mitogenic genes to result in therapeutic changes. b Mutant B-Raf (5) is constitutively active and, therefore, not sensitive to direct feedback phosphorylation by ERK1/2 (6). In addition, as mutated B-Raf is independent of upstream activation, negative feedback to the upstream components has no effect on B-Raf activity (7). Because mutated B-Raf bypasses negative feedback, persistent hyperactivation of MEK1/2 (and ERK1/2) results in significantly increased transcriptional output of mitogenic genes (8). As mitogenic gene expression critically depends on high signalling flux through the pathway, those tumours are sensitive to the inhibition of MEK1/2 or B-Raf. In addition, the increased expression of DUSPs (9) in B-Raf mutant cells leads to the dephosphorylation of ERK1/2 and a reduction of its apparent activity to levels that support oncogenic transformation (rather than senescence). As a result, MEK1/2 (rather than ERK1/2) activity is a major hallmark and determinant of inhibitor selectivity (#)
Paper: Negative feedback regulation of the ERK1/2 MAPK pathway. David Lake, et al. Cell Mol Life Sci. 2016;73(23):4397-4413. PMC5075022, F2
Pathway figure: ERK1/2 MAPK signalling in response to different oncogenic stimuli
